SBML model, repository matthiaskoenig/sbmlutils: RatAPtest01.ode

XPP model
This model was converted from XPP ode format to SBML using sbmlutils-0.1.5a6.
# RatAPtest01.ode # Rat action potential is simulated (bondarenko_model_2004) # (cf. Bondarenko et al. Am J Physiol Heart Circ Physiol 2004;287: H1378-H1403) # (cf. Wang et al. Toxicol Sci 2008;106:454-463) # implemented by Dr. Sheng-Nan Wu
# Constant values Number Temp=298.0, R=8.314, Fara=96.5 Number E_CaL=63.0, E_Cl=-40.0 Number Cm=1.0, Vmyo=2.584E-5, VNSR=2.098E-6, VJSR=1.2E-7
# Initial values Initial V=-82.4202, Cai=0.115001 Initial Nai=14237.1, Ki=143720.0 Initial C_Na1=2.79132E-4, C_Na2=0.020752, O_Na=7.13483E-7 Initial IF_Na=1.53176E-4, I1_Na=6.73345E-7, I2_Na=1.55787E-9 Initial IC_Na2=0.0113879, IC_Na3=0.34278 Initial ato_f=0.00265563, ito_f=0.999977 Initial ato_s=4.17069E-4, ito_s=0.998543 Initial nKs=2.62753E-4, aur=4.17069E-4, iur=0.998543 Initial aKss=4.17069E-4, iKss=1.0 Initial C_K1=9.92513E-4, C_K2=6.41229E-4 Initial O_K=1.75298E-4, I_K=3.19129E-5 Initial Cass=0.115001, CaJSR=1299.5, CaNSR=1299.5 Initial P_RyR=0.0 Initial LTRPN_Ca=11.2684, HTRPN_Ca=125.29 Initial O=9.30308E-19, O1=1.49102E-5, O2=9.51726E-11 Initial P_C2=1.6774E-4 Initial C2=1.24216E-4, C3=5.78679E-9, C4=1.19816E-13 Initial I1=4.97023E-19, I2=3.45847E-14, I3=1.85106E-14
# Stimulus protocol Par r0=1, period=300, pulse=10 Par tf=0, tp=5, tstart=10 ts=t-tstart rstar = r0 + pulse*(heav(mod(ts,period)-tf)-heav(mod(ts,period)-(tf+tp)))
Par Nao=140000.0 Par LTRPN_tot=70.0 Par kf=0.023761 Par kb=0.036778 Par Km_CSQN=800.0 Par i_pCa_max=1.0 Par CMDN_tot=50.0 Par Kpc_max=0.23324 Par Km_CMDN=0.238 Par K_mCa=1380.0 Par Km_Nai=21.0 Par v1=4.5, v2=1.7E-5, v3=0.45 Par k_plus_c=0.0090 Par k_minus_ltrpn=0.196 Par g_Cab=3.67E-4 Par k_plus_b=0.00405 Par k_plus_a=0.006075 Par Km_up=0.5 Par K_mNa=87500.0 Par Km_Cl=10.0 Par CSQN_tot=15000.0 Par k_minus_htrpn =3.2E-5 Par Km_pCa=0.5 Par k_plus_ltrpn=0.0327 Par Acap=1.534E-4 Par g_Na=13.0, g_CaL=1.51729, g_Ks=0.000575, g_Kr=0.0078, g_Kur=0.0016 Par g_ClCa=10.0 Par Vss=1.485E-9 Par k_NaCa=992.8 Par k_plus_htrpn=0.00237 Par Ko=5400.0, Cao=1800.0 Par tau_xfer=8.0 Par k_sat =0.1 Par n=4.0 Par g_Kto_f=0.4067, g_Kto_s=0.01, g_Nab=0.0026 Par m=3.0 Par Km_Ko=1.5 Par g_Kss=0.05 Par HTRPN_tot=140.0 Par i_NaK_max=0.88 Par i_CaL_max=7.0 Par tau_tr=20.0 Par k_minus_c=8.0E-4 Par k_minus_b=0.965 Par k_minus_a=0.07125 Par Kpc_half=20.0 Par eta=0.35 Par Kpcb=5.0E-4
ass = (1.0 / (1.0 + exp( - (0.12987012987012986 * (22.5 + V))))) E_K = (ln((Ko / Ki)) * R * Temp / Fara) i_Ks = (g_Ks * (nKs^2.0) * (V - E_K)) E_Na = (ln((((0.9 * Nao) + (0.1 * Ko)) / ((0.9 * Nai) + (0.1 * Ki)))) * R * Temp / Fara) i_Kr = (g_Kr * O_K * (V - (ln((((0.98 * Ko) + (0.02 * Nao)) / ((0.98 * Ki) + (0.02 * Nai)))) * R * Temp / Fara))) i_Kur = (g_Kur * aur * iur * (V - E_K)) sigma = (0.14285714285714285 * (-1.0 + exp((1.4858841010401188E-5 * Nao)))) f_NaK = (1.0 / (1.0 + (0.1245 * exp( - (0.1 * V * Fara / (R * Temp)))) + (0.0365 * sigma * exp( - (Fara * V / (R * Temp)))))) J_leak = (v2 * (CaNSR - Cai)) i_NaCa = (k_NaCa * ((exp((eta * V * Fara / (R * Temp))) * (Nai^3.0) * Cao) - (exp(((-1.0 + eta) * V * Fara / (R * Temp))) * (Nao^3.0) * Cai)) / ((K_mNa^3.0) + (Nao^3.0)) / (K_mCa + Cao) / (1.0 + (k_sat * exp(((-1.0 + eta) * V * Fara / (R * Temp)))))) O_ClCa = (0.2 / (1.0 + exp( - (0.12820512820512822 * (-46.7 + V))))) i_ClCa = (g_ClCa * O_ClCa * (V - E_Cl) * Cai / (Cai + Km_Cl)) i_Nab = (g_Nab * (V - E_Na)) tau_Kss = (13.17 + (39.3 * exp( - (0.0862 * V)))) beta_i1 = (9.5E-4 * exp((0.14285714285714285 * (33.5 + V))) / (1.0 + (0.051335 * exp((0.14285714285714285 * (33.5 + V)))))) beta = (0.05 * exp( - (0.07692307692307693 * (12.0 + V)))) i_Kss = (g_Kss * aKss * iKss * (V - E_K)) i_K1 = (0.2938 * Ko * (V - E_K) / (210.0 + Ko) / (1.0 + exp((0.0896 * (V - E_K))))) i_NaK = (i_NaK_max * f_NaK * Ko / (1.0 + ((Km_Nai / Nai)^0.66667)) / (Ko + Km_Ko)) J_rel = (v1 * (O1 + O2) * (CaJSR - Cass) * P_RyR) alpha_n = (4.81333E-6 * (26.5 + V) * (1.0 - exp( - (0.128 * (26.5 + V))))) alpha_i= (0.090821 * exp((0.023391 * (5.0 + V)))) alpha_a = (0.18064 * exp((0.03577 * (30.0 + V)))) i_pCa = (i_pCa_max * (Cai^2.0) / ((Km_pCa^2.0) + (Cai^2.0))) alpha_i1 = (1.52E-4 * exp( - (0.14285714285714285 * (13.5 + V))) / (1.0 + (0.0067083 * exp( - (0.14285714285714285 * (33.5 + V)))))) # i_stim = - (10.0 * (t > 10.0) * (t < 15.0)) beta_Na13 = (0.22 * exp( - (0.04926108374384236 * (-7.5 + V)))) beta_Na12 = (0.2 * exp( - (0.04926108374384236 * (-2.5 + V)))) beta_Na11 = (0.1917 * exp( - (0.04926108374384236 * (2.5 + V)))) alpha = (0.4 * exp((0.1 * (12.0 + V))) * (1.0 - (0.75 * exp( - (0.0025 * ((20.0 + V)^2.0)))) + (0.7 * exp( - (0.1 * ((40.0 + V)^2.0))))) / (1.0 + (0.12 * exp((0.1 * (12.0 + V)))))) Bi = ((1.0 + (CMDN_tot * Km_CMDN / ((Km_CMDN + Cai)^2.0)))^(-1.0)) gamma = (Kpc_max * Cass / (Kpc_half + Cass)) P_C1= (1.0 - (P_C2 + O1 + O2)) C1= (1.0 - (O + C2 + C2 + C3 + C4 + I1 + I2 + I3)) beta_n= (9.53333E-5 * exp( - (0.038 * (26.5 + V)))) beta_i= (0.006497 * exp( - (0.03268 * (5.0 + V)))) beta_a= (0.3956 * exp( - (0.06237 * (30.0 + V)))) i_Kto_s = (g_Kto_s * ato_s * ito_s * (V - E_K)) i_Kto_f = (g_Kto_f * (ato_f^3.0) * ito_f * (V - E_K)) alpha_Na3 = (7.0E-7 * exp( - (0.12987012987012986 * (7.0 + V)))) beta_Na5 = (0.02 * alpha_Na3) beta_Na4 = alpha_Na3 beta_Na3 = (0.0084 + (2.0E-5 * (7.0 + V))) alpha_Na13 = (3.802 / ((0.1027 * exp( - (0.08333333333333333 * (2.5 + V)))) + (0.25 * exp( - (0.006666666666666667 * (2.5 + V)))))) alpha_Na2 = (1.0 / (0.393956 + (0.188495 * exp( - (0.06024096385542168 * (7.0 + V)))))) beta_Na2 = (alpha_Na13 * alpha_Na2 * alpha_Na3 / (beta_Na13 * beta_Na3)) BJSR = ((1.0 + (CSQN_tot * Km_CSQN / ((Km_CSQN + CaJSR)^2.0)))^(-1.0)) tau_iur= (1200.0 - (170.0 / (1.0 + exp((0.17543859649122806 * (45.2 + V)))))) E_CaN= (ln((Cao / Cai)) * R * Temp / (2.0 * Fara)) i_Cab= (g_Cab * (V - E_CaN)) tau_ti_s= (270.0 + (1050.0 / (1.0 + exp((0.17543859649122806 * (45.2 + V)))))) Bss= ((1.0 + (CMDN_tot * Km_CMDN / ((Km_CMDN + Cass)^2.0)))^(-1.0)) alpha_Na12= (3.802 / ((0.1027 * exp( - (0.06666666666666667 * (2.5 + V)))) + (0.23 * exp( - (0.006666666666666667 * (2.5 + V)))))) alpha_Na11= (3.802 / ((0.1027 * exp( - (0.058823529411764705 * (2.5 + V)))) + (0.2 * exp( - (0.006666666666666667 * (2.5 + V)))))) tau_aur= (2.058 + (0.493 * exp( - (0.0629 * V)))) beta_a1= (6.89E-5 * exp( - (0.04178 * V)))
beta_a0= (0.047002 * exp( - (0.0631 * V))) J_xfer= ((Cass - Cai) / tau_xfer) tau_ta_s= (2.058 + (0.493 * exp( - (0.0629 * V)))) J_up= (v3 * (Cai^2.0) / ((Km_up^2.0) + (Cai^2.0))) alpha_Na5 = (1.0526315789473684E-5 * alpha_Na2) alpha_Na4 = (0.0010 * alpha_Na2) iss = (1.0 / (1.0 + exp((0.17543859649122806 * (45.2 + V))))) Kpcf = (13.0 * (1.0 - exp( - (0.01 * ((14.5 + V)^2.0))))) C_K0 = (1.0 - (C_K1 + C_K2 + O_K + I_K)) J_tr = ((CaNSR - CaJSR) / tau_tr) alpha_a1= (0.013733 * exp((0.038198 * V))) alpha_a0 = (0.022348 * exp((0.01176 * V))) J_trpn = ( - ((k_minus_htrpn * HTRPN_Ca) + (k_minus_ltrpn * LTRPN_Ca)) + (k_plus_htrpn * Cai * (HTRPN_tot - HTRPN_Ca)) + (k_plus_ltrpn * Cai * (LTRPN_tot - LTRPN_Ca))) C_Na3 = (1.0 - (O_Na + C_Na1 + C_Na2 + IF_Na + I1_Na + I2_Na + IC_Na2 + IC_Na3))
i_Na= (g_Na * O_Na * (V - E_Na)) i_CaL= (g_CaL * O * (V - E_CaL))
V'= - ((i_CaL + i_pCa + i_NaCa + i_Cab + i_Na + i_Nab + i_NaK + i_Kto_f + i_Kto_s + i_K1 + i_Ks + i_Kur + i_Kss + i_Kr + i_ClCa - rstar) / Cm) Cai'=(Bi * ( - (J_up + J_trpn + (( - (2.0 * i_NaCa) + i_Cab + i_pCa) * Acap * Cm / (2.0 * Vmyo * Fara))) + J_leak + J_xfer)) Cass'=(Bss * ((J_rel * VJSR / Vss) - ((J_xfer * Vmyo / Vss) + (i_CaL * Acap * Cm / (2.0 * Vss * Fara))))) CaJSR'=(BJSR * (J_tr - J_rel)) CaNSR'=(((J_up - J_leak) * Vmyo / VNSR) - (J_tr * VJSR / VNSR)) P_RyR'=( - (0.04 * P_RyR) - (0.1 * exp( - (0.0015432098765432098 * ((-5.0 + V)^2.0))) * i_CaL / i_CaL_max)) LTRPN_Ca'=((k_plus_ltrpn * Cai * (LTRPN_tot - LTRPN_Ca)) - (k_minus_ltrpn * LTRPN_Ca)) HTRPN_Ca'=((k_plus_htrpn * Cai * (HTRPN_tot - HTRPN_Ca)) - (k_minus_htrpn * HTRPN_Ca)) O1'=( - ((k_minus_a * O1) + (k_plus_b * (Cass^m) * O1) + (k_plus_c * O1)) + (k_plus_a * (Cass^n) * P_C1) + (k_minus_b * O2) + (k_minus_c * P_C2)) O2'=((k_plus_b * (Cass^m) * O1) - (k_minus_b * O2)) P_C2'=((k_plus_c * O1) - (k_minus_c * P_C2)) O'=( - ((4.0 * beta * O) + (gamma * O)) + (alpha * C4) + (Kpcb * I1) + (0.0010 * ((alpha * I2) - (Kpcf * O)))) C2'=( - ((beta * C2) + (3.0 * alpha * C2)) + (4.0 * alpha * C1) + (2.0 * beta * C3)) C3'=( - ((2.0 * beta * C3) + (2.0 * alpha * C3)) + (3.0 * alpha * C2) + (3.0 * beta * C4)) C4'=( - ((3.0 * beta * C4) + (alpha * C4) + (gamma * Kpcf * C4)) + (2.0 * alpha * C3) + (4.0 * beta * O) + (0.01 * ((4.0 * Kpcb * beta * I1) - (alpha * gamma * C4))) + (0.0020 * ((4.0 * beta * I2) - (Kpcf * C4))) + (4.0 * beta * Kpcb * I3)) I1'=( - (Kpcb * I1) + (gamma * O) + (0.0010 * ((alpha * I3) - (Kpcf * I1))) + (0.01 * ((alpha * gamma * C4) - (4.0 * beta * Kpcf * I1)))) I2'=( - (gamma * I2) + (0.0010 * ((Kpcf * O) - (alpha * I2))) + (Kpcb * I3) + (0.0020 * ((Kpcf * C4) - (4.0 * beta * I2)))) I3'=( - ((4.0 * beta * Kpcb * I3) +


Rules and equations
- d(v)/dt = -(i_cal + i_pca + i_naca + i_cab + i_na + i_nab + i_nak + i_kto_f + i_kto_s + i_k1 + i_ks + i_kur + i_kss + i_kr + i_clca - rstar) / cm
- d(cai)/dt = bi * (-(j_up + j_trpn + (-2 * i_naca + i_cab + i_pca) * acap * cm / (2 * vmyo * fara)) + j_leak + j_xfer)
- d(cass)/dt = bss * (j_rel * vjsr / vss - (j_xfer * vmyo / vss + i_cal * acap * cm / (2 * vss * fara)))
- d(cajsr)/dt = bjsr * (j_tr - j_rel)
- d(cansr)/dt = (j_up - j_leak) * vmyo / vnsr - j_tr * vjsr / vnsr
- d(p_ryr)/dt = -0.04 * p_ryr - 0.1 * exp(-0.00154321 * (-5 + v)^2) * i_cal / i_cal_max
- d(ltrpn_ca)/dt = k_plus_ltrpn * cai * (ltrpn_tot - ltrpn_ca) - k_minus_ltrpn * ltrpn_ca
- d(htrpn_ca)/dt = k_plus_htrpn * cai * (htrpn_tot - htrpn_ca) - k_minus_htrpn * htrpn_ca
- d(o1)/dt = -(k_minus_a * o1 + k_plus_b * cass^m * o1 + k_plus_c * o1) + k_plus_a * cass^n * p_c1 + k_minus_b * o2 + k_minus_c * p_c2
- d(o2)/dt = k_plus_b * cass^m * o1 - k_minus_b * o2
- d(p_c2)/dt = k_plus_c * o1 - k_minus_c * p_c2
- d(o)/dt = -(4 * beta * o + gamma * o) + alpha * c4 + kpcb * i1 + 0.001 * (alpha * i2 - kpcf * o)
- d(c2)/dt = -(beta * c2 + 3 * alpha * c2) + 4 * alpha * c1 + 2 * beta * c3
- d(c3)/dt = -(2 * beta * c3 + 2 * alpha * c3) + 3 * alpha * c2 + 3 * beta * c4
- d(c4)/dt = -(3 * beta * c4 + alpha * c4 + gamma * kpcf * c4) + 2 * alpha * c3 + 4 * beta * o + 0.01 * (4 * kpcb * beta * i1 - alpha * gamma * c4) + 0.002 * (4 * beta * i2 - kpcf * c4) + 4 * beta * kpcb * i3
- d(i1)/dt = -kpcb * i1 + gamma * o + 0.001 * (alpha * i3 - kpcf * i1) + 0.01 * (alpha * gamma * c4 - 4 * beta * kpcf * i1)
- d(i2)/dt = -gamma * i2 + 0.001 * (kpcf * o - alpha * i2) + kpcb * i3 + 0.002 * (kpcf * c4 - 4 * beta * i2)
- d(i3)/dt = -(4 * beta * kpcb * i3 + kpcb * i3) + 0.001 * (kpcf * i1 - alpha * i3) + gamma * i2 + gamma * kpcf * c4
- d(nai)/dt = -acap * cm * (i_na + i_nab + 3 * i_nak + 3 * i_naca) / (vmyo * fara)
- d(c_na2)/dt = -(beta_na11 * c_na2 + alpha_na12 * c_na2 + beta_na3 * c_na2) + alpha_na11 * c_na3 + beta_na12 * c_na1 + alpha_na3 * ic_na2
- d(c_na1)/dt = -(beta_na12 * c_na1 + alpha_na13 * c_na1 + beta_na3 * c_na1) + alpha_na12 * c_na2 + beta_na13 * o_na + alpha_na3 * if_na
- d(o_na)/dt = -(beta_na13 * o_na + alpha_na2 * o_na) + alpha_na13 * c_na1 + beta_na2 * if_na
- d(if_na)/dt = -(beta_na2 * if_na + alpha_na3 * if_na + alpha_na4 * if_na + beta_na12 * if_na) + alpha_na2 * o_na + beta_na3 * c_na1 + beta_na4 * i1_na + alpha_na12 * ic_na2
- d(i1_na)/dt = -(beta_na4 * i1_na + alpha_na5 * i1_na) + alpha_na4 * if_na + beta_na5 * i2_na
- d(i2_na)/dt = alpha_na5 * i1_na - beta_na5 * i2_na
- d(ic_na2)/dt = -(beta_na11 * ic_na2 + alpha_na12 * ic_na2 + alpha_na3 * ic_na2) + alpha_na11 * ic_na3 + beta_na12 * if_na + beta_na3 * ic_na2
- d(ic_na3)/dt = -(alpha_na11 * ic_na3 + alpha_na3 * ic_na3) + beta_na11 * ic_na2 + beta_na3 * c_na3
- d(ki)/dt = -acap * cm * (i_kto_f + i_kto_s + i_k1 + i_ks + i_kss + i_kur + i_kr + 2 * i_nak) / (vmyo * fara)
- d(ato_f)/dt = alpha_a * (1 - ato_f) - beta_a * ato_f
- d(ito_f)/dt = alpha_i1 * (1 - ito_f) - beta_i1 * ito_f
- d(ato_s)/dt = (ass - ato_s) / tau_ta_s
- d(ito_s)/dt = (iss - ito_s) / tau_ti_s
- d(nks)/dt = alpha_n * (1 - nks) - beta_n * nks
- d(aur)/dt = (ass - aur) / tau_aur
- d(iur)/dt = (iss - iur) / tau_iur
- d(akss)/dt = (ass - akss) / tau_kss
- d(ikss)/dt = 0
- d(c_k2)/dt = -(kb * c_k2 + alpha_a1 * c_k2) + kf * c_k1 + beta_a1 * o_k
- d(c_k1)/dt = -(beta_a0 * c_k1 + kf * c_k1) + alpha_a0 * c_k0 + kb * c_k2
- d(o_k)/dt = -(beta_a1 * o_k + alpha_i * o_k) + alpha_a1 * c_k2 + beta_i * i_k
- d(i_k)/dt = alpha_i * o_k - beta_i * i_k
- ts = t - tstart
- rstar = r0 + pulse * (heav(mod(ts, period) - tf) - heav(mod(ts, period) - (tf + tp)))
- ass = 1 / (1 + exp(-0.12987 * (22.5 + v)))
- e_k = ln(ko / ki) * r * temp / fara
- i_ks = g_ks * nks^2 * (v - e_k)
- e_na = ln((0.9 * nao + 0.1 * ko) / (0.9 * nai + 0.1 * ki)) * r * temp / fara
- i_kr = g_kr * o_k * (v - ln((0.98 * ko + 0.02 * nao) / (0.98 * ki + 0.02 * nai)) * r * temp / fara)
- i_kur = g_kur * aur * iur * (v - e_k)
- sigma = 0.142857 * (-1 + exp(1.48588e-05 * nao))
- f_nak = 1 / (1 + 0.1245 * exp(-0.1 * v * fara / (r * temp)) + 0.0365 * sigma * exp(-fara * v / (r * temp)))
- j_leak = v2 * (cansr - cai)
- i_naca = k_naca * (exp(eta * v * fara / (r * temp)) * nai^3 * cao - exp((-1 + eta) * v * fara / (r * temp)) * nao^3 * cai) / (k_mna^3 + nao^3) / (k_mca + cao) / (1 + k_sat * exp((-1 + eta) * v * fara / (r * temp)))
- o_clca = 0.2 / (1 + exp(-0.128205 * (-46.7 + v)))
- i_clca = g_clca * o_clca * (v - e_cl) * cai / (cai + km_cl)
- i_nab = g_nab * (v - e_na)
- tau_kss = 13.17 + 39.3 * exp(-0.0862 * v)
- beta_i1 = 0.00095 * exp(0.142857 * (33.5 + v)) / (1 + 0.051335 * exp(0.142857 * (33.5 + v)))
- beta = 0.05 * exp(-0.0769231 * (12 + v))
- i_kss = g_kss * akss * ikss * (v - e_k)
- i_k1 = 0.2938 * ko * (v - e_k) / (210 + ko) / (1 + exp(0.0896 * (v - e_k)))
- i_nak = i_nak_max * f_nak * ko / (1 + (km_nai / nai)^0.66667) / (ko + km_ko)
- j_rel = v1 * (o1 + o2) * (cajsr - cass) * p_ryr
- alpha_n = 4.81333e-06 * (26.5 + v) * (1 - exp(-0.128 * (26.5 + v)))
- alpha_i = 0.090821 * exp(0.023391 * (5 + v))
- alpha_a = 0.18064 * exp(0.03577 * (30 + v))
- i_pca = i_pca_max * cai^2 / (km_pca^2 + cai^2)
- alpha_i1 = 0.000152 * exp(-0.142857 * (13.5 + v)) / (1 + 0.0067083 * exp(-0.142857 * (33.5 + v)))
- beta_na13 = 0.22 * exp(-0.0492611 * (-7.5 + v))
- beta_na12 = 0.2 * exp(-0.0492611 * (-2.5 + v))
- beta_na11 = 0.1917 * exp(-0.0492611 * (2.5 + v))
- alpha = 0.4 * exp(0.1 * (12 + v)) * (1 - 0.75 * exp(-0.0025 * (20 + v)^2) + 0.7 * exp(-0.1 * (40 + v)^2)) / (1 + 0.12 * exp(0.1 * (12 + v)))
- bi = (1 + cmdn_tot * km_cmdn / (km_cmdn + cai)^2)^(-1)
- gamma = kpc_max * cass / (kpc_half + cass)
- p_c1 = 1 - (p_c2 + o1 + o2)
- c1 = 1 - (o + c2 + c2 + c3 + c4 + i1 + i2 + i3)
- beta_n = 9.53333e-05 * exp(-0.038 * (26.5 + v))
- beta_i = 0.006497 * exp(-0.03268 * (5 + v))
- beta_a = 0.3956 * exp(-0.06237 * (30 + v))
- i_kto_s = g_kto_s * ato_s * ito_s * (v - e_k)
- i_kto_f = g_kto_f * ato_f^3 * ito_f * (v - e_k)
- alpha_na3 = 7e-07 * exp(-0.12987 * (7 + v))
- beta_na5 = 0.02 * alpha_na3
- beta_na4 = alpha_na3
- beta_na3 = 0.0084 + 2e-05 * (7 + v)
- alpha_na13 = 3.802 / (0.1027 * exp(-0.0833333 * (2.5 + v)) + 0.25 * exp(-0.00666667 * (2.5 + v)))
- alpha_na2 = 1 / (0.393956 + 0.188495 * exp(-0.060241 * (7 + v)))
- beta_na2 = alpha_na13 * alpha_na2 * alpha_na3 / (beta_na13 * beta_na3)
- bjsr = (1 + csqn_tot * km_csqn / (km_csqn + cajsr)^2)^(-1)
- tau_iur = 1200 - 170 / (1 + exp(0.175439 * (45.2 + v)))
- e_can = ln(cao / cai) * r * temp / (2 * fara)
- i_cab = g_cab * (v - e_can)
- tau_ti_s = 270 + 1050 / (1 + exp(0.175439 * (45.2 + v)))
- bss = (1 + cmdn_tot * km_cmdn / (km_cmdn + cass)^2)^(-1)
- alpha_na12 = 3.802 / (0.1027 * exp(-0.0666667 * (2.5 + v)) + 0.23 * exp(-0.00666667 * (2.5 + v)))
- alpha_na11 = 3.802 / (0.1027 * exp(-0.0588235 * (2.5 + v)) + 0.2 * exp(-0.00666667 * (2.5 + v)))
- tau_aur = 2.058 + 0.493 * exp(-0.0629 * v)
- beta_a1 = 6.89e-05 * exp(-0.04178 * v)
- beta_a0 = 0.047002 * exp(-0.0631 * v)
- j_xfer = (cass - cai) / tau_xfer
- tau_ta_s = 2.058 + 0.493 * exp(-0.0629 * v)
- j_up = v3 * cai^2 / (km_up^2 + cai^2)
- alpha_na5 = 1.05263e-05 * alpha_na2
- alpha_na4 = 0.001 * alpha_na2
- iss = 1 / (1 + exp(0.175439 * (45.2 + v)))
- kpcf = 13 * (1 - exp(-0.01 * (14.5 + v)^2))
- c_k0 = 1 - (c_k1 + c_k2 + o_k + i_k)
- j_tr = (cansr - cajsr) / tau_tr
- alpha_a1 = 0.013733 * exp(0.038198 * v)
- alpha_a0 = 0.022348 * exp(0.01176 * v)
- j_trpn = -(k_minus_htrpn * htrpn_ca + k_minus_ltrpn * ltrpn_ca) + k_plus_htrpn * cai * (htrpn_tot - htrpn_ca) + k_plus_ltrpn * cai * (ltrpn_tot - ltrpn_ca)
- c_na3 = 1 - (o_na + c_na1 + c_na2 + if_na + i1_na + i2_na + ic_na2 + ic_na3)
- i_na = g_na * o_na * (v - e_na)
- i_cal = g_cal * o * (v - e_cal)
- ina = i_na
- ical = i_cal
- ikur = i_kur
- t = time

Functions
- max(x, y) = {x if x > y; otherwise y}
- min(x, y) = {x if x < y; otherwise y}
- heav(x) = {0 if x < 0; 0.5 if x = 0; 1 if x > 0; otherwise 0}
- mod(x, y) = {x - y * ceiling(x / y) if x < 0 xor y < 0; otherwise x - y * floor(x / y)}

Parameters
temp = 298; r = 8.314; fara = 96.5; e_cal = 63; e_cl = -40; cm = 1; vmyo = 2.584e-05; vnsr = 2.098e-06; vjsr = 1.2e-07; v = -82.4202; cai = 0.115001; nai = 14237.1
ki = 143720; c_na1 = 0.000279132; c_na2 = 0.020752; o_na = 7.13483e-07; if_na = 0.000153176; i1_na = 6.73345e-07; i2_na = 1.55787e-09; ic_na2 = 0.0113879; ic_na3 = 0.34278; ato_f = 0.00265563; ito_f = 0.999977; ato_s = 0.000417069
ito_s = 0.998543; nks = 0.000262753; aur = 0.000417069; iur = 0.998543; akss = 0.000417069; ikss = 1; c_k1 = 0.000992513; c_k2 = 0.000641229; o_k = 0.000175298; i_k = 3.19129e-05; cass = 0.115001; cajsr = 1299.5
cansr = 1299.5; p_ryr = 0; ltrpn_ca = 11.2684; htrpn_ca = 125.29; o = 9.30308e-19; o1 = 1.49102e-05; o2 = 9.51726e-11; p_c2 = 0.00016774; c2 = 0.000124216; c3 = 5.78679e-09; c4 = 1.19816e-13; i1 = 4.97023e-19
i2 = 3.45847e-14; i3 = 1.85106e-14; r0 = 1; period = 300; pulse = 10; tf = 0; tp = 5; tstart = 10; nao = 140000; ltrpn_tot = 70; kf = 0.023761; kb = 0.036778
km_csqn = 800; i_pca_max = 1; cmdn_tot = 50; kpc_max = 0.23324; km_cmdn = 0.238; k_mca = 1380; km_nai = 21; v1 = 4.5; v2 = 1.7e-05; v3 = 0.45; k_plus_c = 0.009; k_minus_ltrpn = 0.196
g_cab = 0.000367; k_plus_b = 0.00405; k_plus_a = 0.006075; km_up = 0.5; k_mna = 87500; km_cl = 10; csqn_tot = 15000; k_minus_htrpn = 3.2e-05; km_pca = 0.5; k_plus_ltrpn = 0.0327; acap = 0.0001534; g_na = 13
g_cal = 1.51729; g_ks = 0.000575; g_kr = 0.0078; g_kur = 0.0016; g_clca = 10; vss = 1.485e-09; k_naca = 992.8; k_plus_htrpn = 0.00237; ko = 5400; cao = 1800; tau_xfer = 8; k_sat = 0.1
n = 4; g_kto_f = 0.4067; g_kto_s = 0.01; g_nab = 0.0026; m = 3; km_ko = 1.5; g_kss = 0.05; htrpn_tot = 140; i_nak_max = 0.88; i_cal_max = 7; tau_tr = 20; k_minus_c = 0.0008
k_minus_b = 0.965; k_minus_a = 0.07125; kpc_half = 20; eta = 0.35; kpcb = 0.0005